# NHLH1 (nescient helix-loop-helix 1)

Organism: Homo sapiens
Source: CollecTRI
Content: signed transcription factor to target gene interactions collected from curated and text-mined resources

Targets with no sign in the literature, counted as activated by default (5):
- ID2 (inhibitor of DNA binding 2): ExTRI; PMID 7589553
- LMO4 (LIM domain only 4): ExTRI; PMID 12878195
- NDN (necdin, MAGE family member): ExTRI, NTNU curated; PMID 15470499
- SHH (sonic hedgehog signaling molecule): ExTRI; PMID 18231642
- SLC13A4 (solute carrier family 13 member 4): ExTRI; PMID 23485456
